Pathway: selenocysteinyl-tRNA(Sec) biosynthesis
Organism: Bordetella avium (strain 197N)

Class: Aminoacyl-tRNA biosynthesis

Sub-pathway: L-seryl-tRNA(Sec) from L-serine and tRNA(Sec)
Step 1 of 1: Serine--tRNA ligase, gene serS (BAV2685), UniProt Q2KWF5, EC 6.1.1.11
  tRNA(Ser) + L-serine + ATP = L-seryl-tRNA(Ser) + AMP + diphosphate + H(+) [RHEA:12292]
  tRNA(Sec) + L-serine + ATP = L-seryl-tRNA(Sec) + AMP + diphosphate + H(+) [RHEA:42580]
  Location: Cytoplasm
  Function: Catalyzes the attachment of serine to tRNA(Ser). Is also able to aminoacylate tRNA(Sec) with serine, to form the misacylated tRNA L-seryl-tRNA(Sec), which will be further converted into selenocysteinyl-tRNA(Sec).
  Evidence for the pathway: by sequence model
